hexyl 2,5-dichlorophenylphosphoroamidate
Oryctolagus cuniculus, Comparative Toxicogenomics Database, MeSH C066606

Interactions in context:
- [hexyl 2,5-dichlorophenylphosphoroamidate co-treated with Copper Sulfate] results in increased hydrolysis of ALB protein (PMID 34022193)
